Pathway: polypeptide chain elongation
Organism: Pseudoalteromonas atlantica (strain T6c / ATCC BAA-1087)

Class: Protein biosynthesis

Member: Elongation factor protein EfpL, gene efpL (Patl_2524), UniProt Q15SU8
  Location: Cytoplasm
  Function: Involved in peptide bond synthesis. Alleviates ribosome stalling at di-proline-containing sequences; in rare cases stalled nascent peptides lacking di-Pro can also be rescued.
  Evidence for the pathway: by sequence model
